# Nirvanol
KEGG compound C14916

[Properties]
Formula: C11H12N2O2
Exact mass: 204.0899
Mol weight: 204.22

[Pathways]
Anticonvulsants (map07033)

[Cross-references]
CAS: 631-07-2
PubChem: 17395914
ChEBI: 79441
NIKKAJI: J9.448J
